Drug: Calcium L-aspartate hydrate (JAN)
KEGG drug D01598
Also called: Calcium L-aspartate; Aspara-CA (TN)

Properties:
* Formula: (C4H6NO4)2. 3H2O. Ca
* Exact mass: 358.0537
* Mol weight: 358.31

Efficacy:
* Antihypocalcemia, Supplement (calcium)

Class:
* Gastrointestinal agent
* DG01980  Calcium
* Musculo-skeletal system agent
* DG03232  Osteoporosis agent

Classification:
* Therapeutic category of drugs in Japan > 3  Agents affecting metabolism > 32  Nutrients, tonics > 321  Calcium preparations > 3214  Calcium organic acids
* Classification of Japanese OTC drugs > Nourishing tonics and health supplements > 44 Calcium based drugs
* Risk category of Japanese OTC drugs > Third-class OTC drugs > Inorganic and organic chemicals > L-Aspartic acid
* Drug groups > Gastrointestinal agent > DG01980  Calcium
* Drug groups > Musculo-skeletal system agent > DG03232  Osteoporosis agent
* Drug classes > Musculo-skeletal system agent > DG03232  Osteoporosis agent
* Rx-to-OTC switch list in Japan [br08314.html]

Comment:
* Therapeutic category: 3214
* Product: D01598<JP>

Cross-references:
* CAS: 21059-46-1
* PubChem: 7848661
* LigandBox: D01598
* NIKKAJI: J62.327J
